Organism: Shewanella denitrificans (strain OS217 / ATCC BAA-1090 / DSM 15013)

Sub-pathway: L-glutamate 5-semialdehyde from L-glutamate
Step 2 of 2: Gamma-glutamyl phosphate reductase, gene proA (Sden_0151), UniProt Q12SX8, EC 1.2.1.41
  L-glutamate 5-semialdehyde + phosphate + NADP(+) = L-glutamyl 5-phosphate + NADPH + H(+) [RHEA:19541]
  Location: Cytoplasm
  Evidence for the pathway: by sequence model

Pathway: L-proline biosynthesis (amino-acid biosynthesis) in Shewanella denitrificans (strain OS217 / ATCC BAA-1090 / DSM 15013).
